Glyphosate
Dugesia japonica, Comparative Toxicogenomics Database, MeSH D000097797

Glyphosate results in increased expression of mRNA:
- GST (PMID 32088881)

Effects on cell and tissue processes:
- Glyphosate affects glutathione transferase activity (PMID 32088881)
- Glyphosate affects lipid catabolic process (PMID 32088881)
- [Glyphosate affects lipid catabolic process] which affects the abundance of Malondialdehyde (PMID 32088881)
